Reaction: RNA(n) (MNXM1088914) + a ribonucleoside 5'-triphosphate (MNXM729013) = diphosphate (MNXM11) + RNA(n+1) (MNXM1560836)
Not balanced or not checked.
Compounds:
- RNA(n) (MNXM1088914; rheaP:14527)
- a ribonucleoside 5'-triphosphate (MNXM729013; chebi:61557), C5H8O13P3*, charge -4, SMILES [*][C@@H]1O[C@H](COP(=O)([O-])OP(=O)([O-])OP(=O)([O-])[O-])[C@@H](O)[C@H]1O
- diphosphate (MNXM11; chebi:33019), HO7P2, charge -3, SMILES [H]OP(=O)([O-])OP(=O)([O-])[O-]
- RNA(n+1) (MNXM1560836; rheaP:17342)

The same reaction in each source database:
- Rhea: RNA(n) + a ribonucleoside 5'-triphosphate = RNA(n+1) + diphosphate

Names: RNA-directed RNA polymerase; DNA-directed RNA polymerase
EC numbers: 2.7.7.48 (RNA-directed RNA polymerase); 2.7.7.6 (DNA-directed RNA polymerase)
Source identifiers: Rhea 21248
MetaNetX MNXR166137
